INVS (inversin)
Signalling relations curated in SPIKE. Organism: Homo sapiens.

- Downstream: INVS inhibits (-) DVL1 by physical interaction. Zebrafish abd Xenopus

inversin targets Dvl1 for proteasome-dependent degradation [Simons 2005, PMID 15852005] [Bellavia 2010, PMID 20798123]
- Interacts with: ZNF512B (Y2H) [PMID 15231748]; NPHP1 (IP) [PMID 16713569]; DVL1 [PMID 15852005]; HIF1AN (IP) [PMID 16189514]